OptFlux repository model Arabidopsis_core_model: isoleucine synthesis
Organism: Arabidopsis thaliana
6 reactions and 9 genes.

- Threonine -> Ammonia + 2-Oxobutanoate in the chloroplast. Thr dehydratase (EC 4.3.1.19), encoded by 4*(OMR1 [AT3G10050]).
- 2-Oxobutanoate + 2-(alpha-Hydroxyethyl)thiamine diphosphate -> ThPP, Thiamine pyrophosphate + 2-Aceto-2-hydroxybutanoate in the chloroplast. AL synthase (EC 2.2.1.6), encoded by 2*(CSR1 [AT3G48560]).
- 2-Aceto-2-hydroxybutanoate <-> (R)-3-Hydroxy-3-methyl-2-oxopentanoate in the chloroplast. Ketol-acid reductoisomerase (EC 1.1.1.86), encoded by AT3G58610.
- H+, proton + NADPH + (R)-3-Hydroxy-3-methyl-2-oxopentanoate -> NADP+ + 2,3-Dihydroxy-3-methylpentanoate in the chloroplast. Ketol-acid reductoisomerase (EC 1.1.1.86), encoded by AT3G58610.
- 2,3-Dihydroxy-3-methylpentanoate -> H2O, water + 3-Methyl-2-oxopentanoate in the chloroplast. DH-acid dehydratase (EC 4.2.1.9), encoded by AT3G23940.
- Glutamate + 3-Methyl-2-oxopentanoate <-> alpha-Ketoglutarate, 2-Oxoglutarate + Isoleucine in the chloroplast. B.-chain-aa transaminase (EC 2.6.1.42), encoded by BCAT3 [AT3G49680] or BCAT-2 [AT1G10070] or ATBCAT-5 [AT5G65780].

Genes: 4*, OMR1, 2*, CSR1, AT3G58610, AT3G23940, BCAT3, BCAT-2, ATBCAT-5